Caption: Three pathways with the highest scores in Query 1. For conciseness, a common reaction in S. cerevisiae and E. coli is drawn only once in each building block. The solid-headed arrow indicates the reactions exist in both species, constituting an "i-i-i-i" pathway. a. Z(P) = 41. Involved KEGG maps include: glycolysis/gluconeogenesis; pentose phosphate pathway; starch and sucrose metabolism; phenylalanine, tyrosine and tryptophan biosynthesis. b. Z(P) = 40. Involved KEGG maps include: pentose phosphate pathway; glycolysis/gluconeogenesis; starch and sucrose metabolism; glutathione metabolism. c. Z(P) = 39. Involved KEGG maps include: starch and sucrose metabolism; glycolysis/gluconeogenesis; galactose metabolism; streptomycin biosynthesis; pentose phosphate pathway.
Paper: Metabolic pathway alignment between species using a comprehensive and flexible similarity measure. Yunlei Li, et al. BMC Syst Biol. 2008;2:111-111. PMC2677397, Figure 12
Pathway figure: Three pathways with the highest scores in Query 1
